Regulated entity: CoV2 spike protein-NRP1
Type: complex
Organism: Homo sapiens
Identifier: SIGNOR-C267
Members: NRP1, S

Curated causal relations that act on it:
1. NRP1 (Neuropilin-1) is a component of CoV2 spike protein-NRP1 (complex).
  Evidence (other; Homo sapiens, HEK-293 cell; https://doi.org/10.1101/2020.06.07.137802): Neuropilin-1 facilitates SARS-CoV-2 cell entry and provides a possible pathway into the central nervous system To determine whether SARS-CoV-2 uses NRP1 for virus entry, we generated replication deficient lentiviruses pseudotyped with SARS-CoV-2 spike protein (S) that drive expression of green fluorescent protein (GFP) upon infection. When expressed alone, ACE2 rendered cells susceptible to infection (Fig. 1a). NRP1 alone allowed lower, yet detectable levels of infection, both in HEK-293T and in Caco2 cells (Fig. 1a,b), while cells transfected with plasmids encoding only TMPRSS2 were not infected (Fig. 1a). The co-expression of TMPRSS2 with either ACE2 or NRP1 potentiated the infection, with ACE2 together with TMPRSS2 being twice as efficient as NRP1 with TMPRSS2 (Fig. 1c)
2. S (Spike glycoprotein, Severe acute respiratory syndrome coronavirus 2) is a component of CoV2 spike protein-NRP1 (complex).
  Evidence (other; Homo sapiens, HEK-293 cell; https://doi.org/10.1101/2020.06.07.137802): Neuropilin-1 facilitates SARS-CoV-2 cell entry and provides a possible pathway into the central nervous system To determine whether SARS-CoV-2 uses NRP1 for virus entry, we generated replication deficient lentiviruses pseudotyped with SARS-CoV-2 spike protein (S) that drive expression of green fluorescent protein (GFP) upon infection. When expressed alone, ACE2 rendered cells susceptible to infection (Fig. 1a). NRP1 alone allowed lower, yet detectable levels of infection, both in HEK-293T and in Caco2 cells (Fig. 1a,b), while cells transfected with plasmids encoding only TMPRSS2 were not infected (Fig. 1a). The co-expression of TMPRSS2 with either ACE2 or NRP1 potentiated the infection, with ACE2 together with TMPRSS2 being twice as efficient as NRP1 with TMPRSS2 (Fig. 1c)